semaglutide
Homo sapiens, Comparative Toxicogenomics Database, MeSH C000591245

Interactions in context:
- HDAC5 protein inhibits the reaction [semaglutide inhibits the reaction [Lipopolysaccharides results in decreased expression of BCL2 protein]] (PMID 36075570)
- semaglutide inhibits the reaction [Lipopolysaccharides results in decreased expression of BCL2 protein] (PMID 36075570)
- [Tetradecanoylphorbol Acetate co-treated with Calcimycin] inhibits the reaction [semaglutide inhibits the reaction [Lipopolysaccharides results in decreased expression of BCL2 protein]] (PMID 36075570)
- HDAC5 protein inhibits the reaction [semaglutide inhibits the reaction [Lipopolysaccharides results in increased cleavage of CASP3 protein]] (PMID 36075570)
- semaglutide inhibits the reaction [Lipopolysaccharides results in increased cleavage of CASP3 protein] (PMID 36075570)
- [Tetradecanoylphorbol Acetate co-treated with Calcimycin] inhibits the reaction [semaglutide inhibits the reaction [Lipopolysaccharides results in increased cleavage of CASP3 protein]] (PMID 36075570)
- HDAC5 protein inhibits the reaction [semaglutide inhibits the reaction [Lipopolysaccharides results in increased phosphorylation of NFKBIA protein]] (PMID 36075570)
- HDAC5 protein inhibits the reaction [semaglutide inhibits the reaction [Lipopolysaccharides results in increased phosphorylation of RELA protein]] (PMID 36075570)
- HDAC5 protein inhibits the reaction [semaglutide inhibits the reaction [Lipopolysaccharides results in increased secretion of IL6 protein]] (PMID 36075570)
- HDAC5 protein inhibits the reaction [semaglutide inhibits the reaction [Lipopolysaccharides results in increased secretion of TNF protein]] (PMID 36075570)
- semaglutide inhibits the reaction [Lipopolysaccharides results in increased expression of HDAC5 protein] (PMID 36075570)
- [Tetradecanoylphorbol Acetate co-treated with Calcimycin] inhibits the reaction [semaglutide inhibits the reaction [Lipopolysaccharides results in increased expression of HDAC5 protein]] (PMID 36075570)
- semaglutide inhibits the reaction [Lipopolysaccharides results in increased secretion of IL6 protein] (PMID 36075570)
- [Tetradecanoylphorbol Acetate co-treated with Calcimycin] inhibits the reaction [semaglutide inhibits the reaction [Lipopolysaccharides results in increased secretion of IL6 protein]] (PMID 36075570)
- semaglutide inhibits the reaction [Lipopolysaccharides results in increased phosphorylation of NFKBIA protein] (PMID 36075570)
- [Tetradecanoylphorbol Acetate co-treated with Calcimycin] inhibits the reaction [semaglutide inhibits the reaction [Lipopolysaccharides results in increased phosphorylation of NFKBIA protein]] (PMID 36075570)
- semaglutide inhibits the reaction [Lipopolysaccharides results in increased phosphorylation of RELA protein] (PMID 36075570)
- [Tetradecanoylphorbol Acetate co-treated with Calcimycin] inhibits the reaction [semaglutide inhibits the reaction [Lipopolysaccharides results in increased phosphorylation of RELA protein]] (PMID 36075570)
- semaglutide inhibits the reaction [Lipopolysaccharides results in increased secretion of TNF protein] (PMID 36075570)
- [Tetradecanoylphorbol Acetate co-treated with Calcimycin] inhibits the reaction [semaglutide inhibits the reaction [Lipopolysaccharides results in increased secretion of TNF protein]] (PMID 36075570)

Effects on cell and tissue processes:
- HDAC5 protein inhibits the reaction [semaglutide inhibits the reaction [Lipopolysaccharides results in increased apoptotic process]], in Pulmonary Artery, Endothelial Cells (PMID 36075570)
- semaglutide inhibits the reaction [Lipopolysaccharides results in increased apoptotic process], in Pulmonary Artery, Endothelial Cells (PMID 36075570)
- [Tetradecanoylphorbol Acetate co-treated with Calcimycin] inhibits the reaction [semaglutide inhibits the reaction [Lipopolysaccharides results in increased apoptotic process]], in Pulmonary Artery, Endothelial Cells (PMID 36075570)
- HDAC5 protein inhibits the reaction [semaglutide inhibits the reaction [Lipopolysaccharides results in decreased cellular metabolic process]], in Pulmonary Artery, Endothelial Cells (PMID 36075570)
- semaglutide inhibits the reaction [Lipopolysaccharides results in decreased cellular metabolic process], in Pulmonary Artery, Endothelial Cells (PMID 36075570)
- [Tetradecanoylphorbol Acetate co-treated with Calcimycin] inhibits the reaction [semaglutide inhibits the reaction [Lipopolysaccharides results in decreased cellular metabolic process]], in Pulmonary Artery, Endothelial Cells (PMID 36075570)
